Pathway figure: Bioconversion of CH4
Paper: Biological conversion of methane to organic molecules: towards a low-carbon bioeconomy. Jinyi Qian, et al. Natl Sci Rev. 2026 Jan;13(2). PMC12857221, F1

Caption: Bioconversion of CH4. CH4 can be converted into various products, including biochemicals, biofuels, and pharmaceuticals through CH4 assimilation pathways in various methanotrophs. The screening and optimization of methanotrophs, the exploration and construction of CH4-utilizing pathways, and the development and verification of metabolic engineering and synthetic biology strategies are all keys to enhancing the efficiency of CH4 bioconversion
